Protein: TP53BP1 (tumor protein p53 binding protein 1)
Species: Homo sapiens
Database: PhosphoSitePlus regulatory sites
Protein type: DNA repair, damage; Transcription, coactivator/corepressor
UniProt: Q12888

Modified sites with a known effect (19):
- S25 phosphorylation: PCLIIEDsQPESQVL | process: apoptosis, altered | PMID 19876065
- T302 phosphorylation: PEPEVLStQEDLFDQ | function: molecular association, regulation | process: DNA repair, induced | protein binding: RIF1 (induced) | note: regulates Rif1 localization | PMID 31390554
- S380 phosphorylation: TPFIVPSsPTEQEGR | function: molecular association, regulation | process: DNA repair, induced | protein binding: SCAI (induced) | note: other sites are involved in binding to SCAI | PMID 28700933
- T543 phosphorylation: IDEDGENtQIEDTEP | process: DNA repair, inhibited | PMID 38060346
- S625 phosphorylation: DLTCDSGsQAVPSPA | function: molecular association, regulation | process: DNA repair, induced | protein binding: RIF1 (induced) | note: regulates Rif1 localization | PMID 31390554
- S1219 phosphorylation: DDTESLHsQGEEEFD | process: cell cycle regulation | PMID 18996087
- S1317 phosphorylation: SSLHRTSsGTSLSAM | function: molecular association, regulation; intracellular localization; phosphorylation | process: DNA repair, induced; apoptosis, inhibited | protein binding: H4 (induced) | note: regulates phosphorylation of CHK2, ATM, DNA-PK | PMID 33596428
- S1342 phosphorylation: GPLRGKTsGTEPADF | function: intracellular localization | note: recruitment at kinetochores during mitosis | PMID 28415769
- R1396 methylation: GKAPVTPrGRGRRGR | function: molecular association, regulation | other binding: DNA (induced) | PMID 16294045
- R1398 methylation: APVTPRGrGRRGRPP | function: molecular association, regulation | other binding: DNA (induced) | PMID 16294045
- R1400 methylation: VTPRGRGrRGRPPSR | function: molecular association, regulation | other binding: DNA (induced) | PMID 16294045
- R1401 methylation: TPRGRGRrGRPPSRT | function: molecular association, regulation | other binding: DNA (induced) | PMID 16294045
- R1403 methylation: RGRGRRGrPPSRTTG | function: molecular association, regulation | other binding: DNA (induced) | PMID 16294045
- T1609 phosphorylation: LGPYEAVtPLTKAAD | function: activity, induced; molecular association, regulation; ubiquitination; intracellular localization | process: cell cycle regulation; chromatin organization, altered; DNA repair, inhibited | protein binding: RNF168 (disrupted) | note: induce genome stability and Abrogates 53BP1 Foci in G1 Cells. Prevents the interaction of 53BP1 with chromatin. | PMID 24703952
- S1618 phosphorylation: LTKAADIsLDNLVEG | function: activity, induced; molecular association, regulation; ubiquitination; intracellular localization | process: cell cycle regulation; chromatin organization, altered; DNA repair, inhibited | protein binding: RNF168 (disrupted) | note: induce genome stability and Abrogates 53BP1 Foci in G1 Cells. Prevents the interaction of 53BP1 with chromatin.; localization at kinetochores | PMID 24703952; 25607646
- K1628 acetylation: NLVEGKRkRRSNVSS | function: molecular association, regulation; intracellular localization | process: DNA repair, altered | protein binding: H2A.1 (disrupted) | note: acetylation status regulates  recruitment to foci, acetylation promotes DNA end resection and HR | PMID 29190394
- S1678 phosphorylation: ITSEEERsPAKRGRK | function: molecular association, regulation; intracellular localization | process: signaling pathway regulation | protein binding: KPNA1 (disrupted); KPNB1 (disrupted); KPNA2 (disrupted) | PMID 29603287; 30685087
- K1690 ubiquitylation: GRKSATVkPGAVGAG | process: DNA repair, induced | PMID 23874665
- S1778 phosphorylation: FNKQYTEsQLRAGAG | process: apoptosis, altered | PMID 19876065
